Zhuang2011 - Ecoli FBA with membrane economics (BioModels MODEL1105030000): Valine Leucine and Isoleucine Metabolism
Organism: Escherichia coli
15 reactions and 16 genes.

1. acetolactate synthase (ACLS), EC 2.2.1.6
   H + 2 Pyruvate => S-2-Acetolactate + CO2  (cytoplasm)
   Genes: (ilvI [b0077] and ilvH [b0078]) or (ilvN [b3670] and ilvB [b3671])

2. ketol acid reductoisomerase 2 3 dihydroxy 3 methylbutanoate (KARA1), EC 1.1.1.383, 1.1.1.86
   R-2-3-Dihydroxy-3-methylbutanoate + Nicotinamide-adenine-dinucleotide-phosphate <=> S-2-Acetolactate + H + Nicotinamide-adenine-dinucleotide-phosphate--reduced  (cytoplasm)
   Genes: ilvC [b3774]

3. ketol acid reductoisomerase 2 Acetolactate (KARA2), EC 1.1.1.86
   S-2-Aceto-2-hydroxybutanoate + H + Nicotinamide-adenine-dinucleotide-phosphate--reduced <=> R-2-3-Dihydroxy-3-methylpentanoate + Nicotinamide-adenine-dinucleotide-phosphate  (cytoplasm)
   Genes: ilvC [b3774]

4. Dihydroxy acid dehydratase 2 3 dihydroxy 3 methylpentanoate (DHAD2), EC 4.2.1.9
   R-2-3-Dihydroxy-3-methylpentanoate => S-3-Methyl-2-oxopentanoate + H2O  (cytoplasm)
   Genes: ilvD [b3771]

5. isoleucine transaminase (ILETA), EC 2.6.1.42
   2-Oxoglutarate + L-Isoleucine <=> S-3-Methyl-2-oxopentanoate + L-Glutamate  (cytoplasm)
   Genes: ilvE [b3770]

6. leucine transaminase irreversible (LEUTAi), EC 2.6.1.42, 2.6.1.6, 2.6.1.67
   4-Methyl-2-oxopentanoate + L-Glutamate => 2-Oxoglutarate + L-Leucine  (cytoplasm)
   Genes: ilvE [b3770] or tyrB [b4054]

7. valine transaminase (VALTA), EC 2.6.1.42, 2.6.1.6
   2-Oxoglutarate + L-Valine <=> 3-Methyl-2-oxobutanoate + L-Glutamate  (cytoplasm)
   Genes: ilvE [b3770]

8. 2 isopropylmalate synthase (IPPS), EC 2.3.3.13
   3-Methyl-2-oxobutanoate + Acetyl-CoA + H2O => 3-Carboxy-3-hydroxy-4-methylpentanoate + Coenzyme-A + H  (cytoplasm)
   Genes: leuA [b0074]

9. 2 isopropylmalate hydratase (IPPMIb), EC 4.2.1.33
   2-Isopropylmaleate + H2O <=> 3-Carboxy-3-hydroxy-4-methylpentanoate  (cytoplasm)
   Genes: leuD [b0071] and leuC [b0072]

10. dihydroxy acid dehydratase 2 3 dihydroxy 3 methylbutanoate (DHAD1), EC 4.2.1.9
   R-2-3-Dihydroxy-3-methylbutanoate => 3-Methyl-2-oxobutanoate + H2O  (cytoplasm)
   Genes: ilvD [b3771]

11. 3 isopropylmalate dehydrogenase (IPMD), EC 1.1.1.85
   3-Carboxy-2-hydroxy-4-methylpentanoate + Nicotinamide-adenine-dinucleotide => 3-Carboxy-4-methyl-2-oxopentanoate + H + Nicotinamide-adenine-dinucleotide--reduced  (cytoplasm)
   Genes: leuB [b0073]

12. 2 Oxo 4 methyl 3 carboxypentanoate decarboxylation (OMCDC), EC 1.1.1.85
   3-Carboxy-4-methyl-2-oxopentanoate + H => 4-Methyl-2-oxopentanoate + CO2  (cytoplasm)
   Genes: leuB [b0073]

13. 3 isopropylmalate dehydratase (IPPMIa), EC 4.2.1.33
   3-Carboxy-2-hydroxy-4-methylpentanoate <=> 2-Isopropylmaleate + H2O  (cytoplasm)
   Genes: leuD [b0071] and leuC [b0072]

14. L threonine deaminase (THRD_L), EC 4.3.1.19
   L-Threonine => 2-Oxobutanoate + Ammonium  (cytoplasm)
   Genes: tdcB [b3117] or sdaA [b1814] or sdaB [b2797] or ilvA [b3772]

15. 2 aceto 2 hydroxybutanoate synthase (ACHBS), EC 2.2.1.6
   2-Oxobutanoate + H + Pyruvate => S-2-Aceto-2-hydroxybutanoate + CO2  (cytoplasm)
   Genes: (ilvN [b3670] and ilvB [b3671]) or (ilvI [b0077] and ilvH [b0078])